MNXR106536: L-lysine,NADPH:oxygen oxidoreductase (6-hydroxylating)

Reaction: L-lysine + O2 + NADPH = N(6)-hydroxy-L-lysine + NADP(+) + H2O
Mass and charge balanced.
EC numbers: 1.14.13.59 (L-lysine N(6)-monooxygenase (NADPH))

The same reaction in each source database:
- KEGG R00448 (L-lysine,NADPH:oxygen oxidoreductase (6-hydroxylating)): L-Lysine + Oxygen + NADPH + H+ <=> N6-Hydroxy-L-lysine + NADP+ + H2O
- MetaCyc 1.14.13.59-RXN: L-lysine + dioxygen + NADPH => N6-hydroxy-L-lysine + NADP+ + H2O
- Rhea 23228: L-lysine + NADPH + O2 = N(6)-hydroxy-L-lysine + NADP(+) + H2O
- ModelSEED rxn00311 (L-lysine,NADPH:oxygen oxidoreductase (6-hydroxylating); L-lysine 6-monooxygenase (NADPH); R00448; lysine N6-hydroxylase): NADPH + O2 + L-Lysine = H2O + NADP + N6-Hydroxy-L-lysine
- ModelSEED rxn17089 (L-lysine 6-monooxygenase (NADPH); 1.14.13.59-RXN.p; L-lysine,NADPH:oxygen oxidoreductase (6-hydroxylating); lysine N6-hydroxylase): NADPH + O2 + L-Lysine = H2O + NADP + N6-Hydroxy-L-lysine
